Ortholog: vacuolar-sorting receptor
KEGG ortholog K29067
Symbol: VSR, BP80

Genes in model organisms
  Arabidopsis thaliana (thale cress): VSR6, VSR4, VSR3, VSR2, VSR5, VSR1, VSR7
  Oryza sativa japonica (Japanese rice): 4332756, 4336957, 4341771, 4344294, 4348376, 4351323, 9269169
